KIF2C: innate immunity interactions
Curated in InnateDB. Organism: Homo sapiens.

- APP physically associates with KIF2C (physical association). protein array, PMID 21832049